TRNA-queuosine biosynthesis in Rhodospirillum rubrum (strain ATCC 11170 / ATH 1.1.1 / DSM 467 / LMG 4362 / NCIMB 8255 / S1)

Class: tRNA modification

Member: S-adenosylmethionine:tRNA ribosyltransferase-isomerase, gene queA (Rru_A0281), UniProt Q2RXQ9, EC 2.4.99.17
  7-aminomethyl-7-carbaguanosine(34) in tRNA + S-adenosyl-L-methionine = epoxyqueuosine(34) in tRNA + adenine + L-methionine + 2 H(+) [RHEA:32155]
  Location: Cytoplasm
  Function: Transfers and isomerizes the ribose moiety from AdoMet to the 7-aminomethyl group of 7-deazaguanine (preQ1-tRNA) to give epoxyqueuosine (oQ-tRNA).
  Evidence for the pathway: by sequence model
